Organism: Pseudomonas aeruginosa PAO1
Location: Cytoplasmic
General function: tryptophan biosynthetic process, cellular amino acid metabolic process, tyrosine biosynthetic process, L-phenylalanine biosynthetic process
Specific function: fumarylacetoacetase activity, 3-dehydroquinate dehydratase activity

Protein: 3-dehydroquinate dehydratase dehydroquinase (aroQ2, PA0245); also called aroD2